EC 3.1.4.53: 3',5'-cyclic-AMP phosphodiesterase (BRENDA) (part 5 of 6)
Reaction: adenosine 3',5'-cyclic phosphate + H2O = AMP

Rock, E.M.; Benzaquen, J.; Limebeer, C.L.; Parker, L.A. Potential of the rat model of conditioned gaping to detect nausea produced by rolipram, a phosphodiesterase-4 (PDE4) inhibitor (2009), Pharmacol. Biochem. Behav., 91, 537-541.
Organisms: Rattus norvegicus
Inhibitors (-): rolipram
Names used: PDE4; phosphodiesterase-4

Zhang, L.; Murray, F.; Zahno, A.; Kanter, J.R.; Chou, D.; Suda, R.; Fenlon, M.; Rassenti, L.; Cottam, H.; Kipps, T.J.; Insel, P.A. Cyclic nucleotide phosphodiesterase profiling reveals increased expression of phosphodiesterase 7B in chronic lymphocytic leukemia (2008), Proc. Natl. Acad. Sci. USA, 105, 19532-19537.
Organisms: Homo sapiens
Substrates and products: 3',5'-cAMP + H2O -> 5'-AMP
Inhibitors (-): BRL-50481 (PDE7 inhibitor); IR-202 (PDE7 inhibitor); IR-284 (dual PDE4/PDE7 inhibitor)
IC50: 0.000085 mM for IR-202 (pH and temperature not specified in the publication); 0.0002 mM for BRL-50481 (pH and temperature not specified in the publication)
Expression: up-regulated (2fold increased PDE7B mRNA expression in chronic lymphocytic leukemia correlates with a 10fold higher expression of PDE7B protein and results in an increased contribution of PDE7 to total PDE activity)
Source tissue: peripheral blood mononuclear cell
Application: medicine (isoform PDE7B is a drug target in chronic lymphocytic leukemia)
Names used: cyclic nucleotide phosphodiesterase; PDE7B (isoform); phosphodiesterase 7B (isoform)

Korkmaz, S.; Maupoil, V.; Sobry, C.; Brunet, C.; Chevalier, S.; Freslon, J.L. An increased regional blood flow precedes mesenteric inflammation in rats treated by a phosphodiesterase 4 inhibitor (2009), Toxicol. Sci., 107, 298-305.
Organisms: Rattus norvegicus
Inhibitors (-): CI-1044 (i.e. (R)-N-[9-amino-3,4,6,7-tetrahydro-4-oxo-1-phenylpyrrolo[3,2,1-j,k][1,4] benzodiazepin-3-yl]-3-pyridinecarboxamide, selective inhibitor of PDE4, administration of 160 mg/kg of CI-1044 causes perivascular and interstitial inflammation, with infiltrates of admixed neutrophils and macrophages but without evidence of vascular necrosis, PDE4 inhibitor CI-1044 induces changes of vascular tone that could lead to histological alterations in the mesenteric area)
IC50: 0.0005 mM for CI-1044 (pH and temperature not specified in the publication)
Names used: PDE4; phosphodiesterase 4

MacKenzie, K.F.; Wallace, D.A.; Hill, E.V.; Anthony, D.F.; Henderson, D.J.; Houslay, D.M.; Arthur, J.S.; Baillie, G.S.; Houslay, M.D. Phosphorylation of cAMP-specific PDE4A5 (phosphodiesterase-4A5) by MK2 (MAPKAPK2) attenuates its activation through protein kinase A phosphorylation (2011), Biochem. J., 435, 755-769.
Organisms: Rattus norvegicus
Protein: Pde4a (P54748)
Function: physiological function (cAMP-specific PDE 4 isoforms underpin compartmentalized cAMP signalling in mammalian cells through targeting to specific signalling complexes. Phosphorylation of PDE4A5 by MK2 confers the amplification of intracellular cAMP accumulation in response to adenylate cyclase activation by attenuating a major desensitization system to cAMP. Long PDE4 isoforms thus provide a novel node for cross-talk between the cAMP and p38 MAPK signalling systems at the level of MK2)
Post-translational modification: phosphoprotein (phosphorylation of cAMP-specific PDE4A5 by MAPK-activated protein kinase 2, also called MAPKAPK2. PDE4A5 is phosphorylated at Ser147, within the regulatory UCR1, ultraconserved region 1, domain conserved among PDE4 long isoforms. Phosphorylation by MK2, although not altering PDE4A5 activity, markedly attenuates PDE4A5 activation through phosphorylation by protein kinase A. Phosphorylation by MK2 also triggers a conformational change in PDE4A5 that attenuates PDE4A5 interaction with proteins whose binding involves UCR2, such as DISC1 and AIP, but not the UCR2-independent interacting scaffold protein beta-arrestin)
Names used: cAMP-specific PDE4A5; PDE4; phosphodiesterase-4A5

Matveeva, N.; Morozov, M.; Nezvetskiǐ, A.; Orlova, T.; Teplov, V.; Beǐlina, S. [Involvement of extracellular cAMP-specific phosphodiesterase in control of motile activity of Physarum polycephalum plasmodium] (2010), Biofizika, 55, 1076-1082.
Organisms: Physarum polycephalum
Protein: plasmodium stage
Function: physiological function (the autocrine production of cAMP and extracellular cAMP-specific phosphodiesterase is an important constituent of the mechanism controlling the motile behavior of the plasmodium)
Localisation: extracellular (the enzyme is secreted by the plasmodium during migration)
Names used: cAMP-specific phosphodiesterase

Nunes, A.R.; Batuca, J.R.; Monteiro, E.C. Acute hypoxia modifies cAMP levels induced by inhibitors of phosphodiesterase-4 in rat carotid bodies, carotid arteries and superior cervical ganglia (2010), Br. J. Pharmacol., 159, 353-361.
Organisms: Rattus norvegicus
Inhibitors (-): erythro-9-(2-hydroxy-3-nonyl)adenine (a PDE2 selective inhibitor); isobutylmethylxanthine (a non-specific PDE inhibitor); rolipram (Ro 20-1724, a PDE4 selective inhibitor)
Function: malfunction (effects of acute hypoxia on cAMP accumulation induced by PDE inhibitors in oxygen-specific chemosensors, the carotid bodies and in non-chemosensitive CB-related structures: carotid arteries and superior cervical ganglia, overview. Acute hypoxia enhances the effects of IBMX and PDE4 inhibitors on cAMP accumulation in carotid arteries and bodies, while in superior cervical ganglia In SCG, acute hypoxia reduces cAMP accumulation induced by all the four PDE inhibitors)
Source tissue: carotid artery (PDE4); carotid body (PDE4); superior cervical ganglion (PDE4 and PDE2)
Names used: PDE2; PDE4; phosphodiesterase-4

Cheng, D.; Ren, J.; Gillespie, D.G.; Mi, Z.; Jackson, E.K. Regulation of 3',5'-cAMP in preglomerular smooth muscle and endothelial cells from genetically hypertensive rats (2010), Hypertension, 56, 1096-1101.
Organisms: Rattus norvegicus
Names used: PDE4; PDE4B1; PDE4B2; PDE4B3; PDE4B4; PDE4B5; phosphodiesterase 4

Rampersad, S.; Ovens, J.; Huston, E.; Umana, M.; Wilson, L.; Netherton, S.; Lynch, M.; Baillie, G.; Houslay, M.; Maurice, D. Cyclic AMP phosphodiesterase 4D (PDE4D) tethers EPAC1 in a vascular endothelial cadherin (VE-Cad)-based signaling complex and controls cAMP-mediated vascular permeability (2010), J. Biol. Chem., 285, 33614-33622.
Organisms: Homo sapiens
Natural substrates and products: protein-protein interactions between EPAC1 and PDE4D, peptide mapping for binding site determination. A cell-permeable variant of this peptide antagonizes EPAC1-PDE4D binding and directly alters vascular endothelial cell permeability
Function: metabolism (PKA, EPAC1, and PDE4D differentially regulate humanarterial endothelial cell vascular endothelial cadherin-based structures, overview. Protein-protein interactions between EPAC1 and PDE4D serve to foster their integration into vascular endothelial cadherin-based complexes and allow robust local regulation of EPAC1-based stabilization of vascular endothelial cadherin-based adhesions); physiological function (PDE4D regulates both the activity and subcellular localization of EPAC1, mechanism for regulated EPAC1 signaling in these cells, overview)
Source tissue: arterial endothelial cell; vascular endothelial cell
Names used: cyclic nucleotide phosphodiesterase 4D; PDE4D

Chen, X.; Zhao, X.; Xiong, Y.; Liu, J.; Zhan, C.G. Fundamental reaction pathway and free energy profile for hydrolysis of intracellular second messenger adenosine 3',5'-cyclic monophosphate (cAMP) catalyzed by phosphodiesterase-4 (2011), J. Phys. Chem. B, 115, 12208-12219.
Organisms: Homo sapiens
Reaction and mechanism: adenosine 3',5'-cyclic phosphate + H2O = AMP (catalytic reaction mechanism, overview)
Natural substrates and products: adenosine 3',5'-cyclic phosphate + H2O -> adenosine 5'-phosphate (determination of reaction rate and mechanism using computational modeling, quantum mechanical/molecular mechanical-free energy perturbation, QM/MM-FE, and QM/MM-Poisson-Boltzmann surface area, PBSA, calculations. The onQM/MMreaction-coordinate calculations including the protein environment of any PDE-catalyzed reaction system identifies a unique catalytic reaction mechanism, overview)
Substrates and products: adenosine 3',5'-cyclic phosphate + H2O -> adenosine 5'-phosphate
Function: physiological function (the PDE4-catalyzed hydrolysis of cAMP consists of two reaction stages: cAMP hydrolysis and bridging hydroxide ion regeneration. The stage 1 includes the binding of cAMP in the active site, nucleophilic attack of the bridging hydroxide ion on the phosphorus atom of cAMP, cleavage of O3'-P phosphoesteric bond of cAMP, protonation of the departing O3' atom, and dissociation of hydrolysis product, AMP. The stage 2 includes the binding of solvent water molecules with the metal ions in the active site and regeneration of the bridging hydroxide ion. The dissociation of the hydrolysis product is found to be rate-determining for the enzymatic reaction process)
Names used: PDE4; phosphodiesterase-4

Tsai, L.C.; Shimizu-Albergine, M.; Beavo, J.A. The high-affinity cAMP-specific phosphodiesterase 8B controls steroidogenesis in the mouse adrenal gland (2011), Mol. Pharmacol., 79, 639-648.
Organisms: Mus musculus
Natural substrates and products: adenosine 3',5'-cyclic phosphate + H2O -> adenosine 5'-phosphate (both PDE8A and 8B hydrolyze cAMP with a very high affinity)
Substrates and products: adenosine 3',5'-cyclic phosphate + H2O -> adenosine 5'-phosphate
Inhibitors (-): dipyridamole (inhibits PDE8 at high concentrations); unlike other cAMP-specific PDEs, PDE8s are insensitive to a common nonselective PDE inhibitor, 3-isobutyl-1-methylxanthine (IBMX), but ca be inhibited by a high concentration of dipyridamole; PF-04957325 (a selective PDE8 inhibitor)
IC50: 0.0000002 mM for PF-04957325 (PDE8B, pH and temperature not specified in the publication); 0.0000007 mM for PF-04957325 (PDE8A, pH and temperature not specified in the publication)
Function: malfunction (PDE8B KO mice have elevated levels of urinary corticosterone in both basal and stressed conditions compared with their littermate wild-type controls. PDE8B KO mice exhibit adrenal hypersensitivity toward adrenocorticotropin. PDE8B gene ablation increases mRNA expressions of StAR protein and MC2R); physiological function (importance of PDE8s in cAMP regulation of steroid production. PDE8A plays an important role in regulating a pool of cAMP that promotes testicular steroidogenesis. PDE8B regulates adrenocorticotropin-stimulated AZF steroidogenesis by both short- and long-term mechanisms)
Source tissue: adrenal gland; Y-1 cell
Variants: generation of PDE8B KO mice, that show elevated levels of urinary corticosterone in both basal and stressed conditions compared with their littermate wild-type controls

Lakics, V.; Karran, E.H.; Boess, F.G. Quantitative comparison of phosphodiesterase mRNA distribution in human brain and peripheral tissues (2010), Neuropharmacology, 59, 367-374.
Organisms: Homo sapiens
Protein: PDE8A (O60658), PDE8B (O95263), PDE4A (P27815), PDE4B (Q07343), PDE4C (Q08493), PDE4D (Q08499), PDE7A (Q13946), PDE7B (Q9NP56) (PDE8A (O60658): PDE8A; PDE8B (O95263): PDE8B; PDE4A (P27815): PDE4A; PDE4B (Q07343): PDE4B; PDE4C (Q08493): PDE4C; PDE4D (Q08499): PDE4D; PDE7A (Q13946): PDE7A; PDE7B (Q9NP56): PDE7B)
Source tissue: adrenal gland; bladder; brain (parietal, frontal, temporal cortex, hippocampus, striatum, thalamus, hypothalamus, substantia nigra, nucleus accumbens, cerebellum); cerebellum; heart; hippocampus; hypothalamus; kidney; liver; lung; determination of tissue distribution and level of the different PDE isozymes via quantitative real-time PCR expresssion analysis, overview; pancreas; skeletal muscle; small intestine; spleen; stomach; thyroid
Names used: PDE4A; PDE4B; PDE4C; PDE4D; PDE7A; PDE7B; PDE8A; PDE8B

Adderley, S.P.; Sprague, R.S.; Stephenson, A.H.; Hanson, M.S. Regulation of cAMP by phosphodiesterases in erythrocytes (2010), Pharmacol. Rep., 62, 475-482.
Organisms: Homo sapiens
Natural substrates and products: recruitment of PDE4 to the beta2 adrenergic receptor
Substrates and products: adenosine 3',5'-cyclic phosphate + H2O -> adenosine 5'-phosphate
Inhibitors (-): rolipram (a selective inhibitor of PDE4)
Function: PDE4 is a cAMP-specific PDE which has four subfamilies, A thru D, that include over 50 isoforms; physiological function (in cardiac myocytes coupling of PDE4 members to the beta2 adrenergic receptor regulates several aspects of beta2 adrenergic signaling. Inhibition of PDE4 increases cAMP in response to activation of beta2 adrenergic receptors, but has no effect on beta1 adrenergic signaling, demonstrating the selectivity of PDE association. Recruitment of PDE4 to the beta2 adrenergic receptor allows PDE4 to act locally and hydrolyze cAMP produced in response to activation of this receptor, modulating its downstream effects. PDE4 activation is regulated via phosphorylation by PKA in the UCR or phosphorylation by ERK in the C-terminus, depending on the individual isoform. The regulated release of ATP from erythrocytes occurs via a defined signaling pathway and requires increases in cAMP. It is well recognized that cAMP is a critical second messenger in diverse signaling pathways. In all cells increases in cAMP are localized and regulated by the activity of phosphodiesterases, PDEs. The subcellular localization of PDEs is recognized to be a key mechanism for compartmentalization of cyclic nucleotide signaling. PDEs within these cells regulate the compartmentalization of cAMP signaling allowing for specific cell responses. The subcellular location of PDEs is critical for coupling these enzymes to specific signal transduction pathways, which permit specific PDEs to regulate local increases in cAMP produced by activation of ligand specific receptor)
Localisation: cytosol (with the exception of one isoform PDE4A, PDE4 enzymes are primarily cytosolic enzymes); membrane (isozyme PDE4A)
Source tissue: cardiac myocyte; erythrocyte
Post-translational modification: phosphoprotein (PDE4 activation is regulated via phosphorylation by PKA in the UCR or phosphorylation by ERK in the C-terminus, depending on the individual isoform)
Names used: PDE4

Ramanujam, R.; Naqvi, N. PdeH, a high-affinity cAMP phosphodiesterase, is a key regulator of asexual and pathogenic differentiation in Magnaporthe oryzae (2010), PLoS Pathog., 6, e1000897.
Organisms: Pyricularia oryzae
Protein: PdeH (D0ERY7), PdeL (D0ERY8) (PdeH (D0ERY7): PdeH; enzymes PDEH and PDEL; PdeL (D0ERY8): PdeL; enzyme PDEL)
Substrates and products: adenosine 3',5'-cyclic phosphate + H2O -> adenosine 5'-phosphate
Function: malfunction (a pdeHDELTA/pdeLDELTA mutant shows reduced conidiation, exhibits dramatically increased cAMP levels relative to the wild-type, and is completely defective in virulence); malfunction (loss of PdeH leads to increased accumulation of intracellular cAMP during vegetative and infectious growth. Furthermore, the pdeHD shows 2-3fold enhanced conidiation, precocious appressorial development, loss of surface dependency during pathogenesis, and highly reduced in planta growth and host colonization. A pdeHDELTA/pdeLDELTA mutant shows reduced conidiation, exhibits dramatically increased cAMP levels relative to the wild-type, and is completely defective in virulence); metabolism (cyclic AMP-dependent pathways mediate the communication between external stimuli and the intracellular signaling machinery, thereby influencing important aspects of cellular growth, morphogenesis and differentiation. Crucial to proper function and robustness of these signaling cascades is the strict regulation and maintenance of intracellular levels of cAMP through a fine balance between biosynthesis, by adenylate cyclases, and hydrolysis, by cAMP phosphodiesterases); physiological function (expendable PdeL function); physiological function (PDEH is necessary for proper aerial hyphal growth. PdeH-dependent biphasic regulation of cAMP levels during early and late stages of appressorial development. PdeH-mediated sustainance and dynamic regulation of cAMP signaling during Magnaporthe oryzae development is crucial for successful establishment and spread of the blast disease in rice. The PdeH activity is a key regulator of asexual and pathogenic development in Magnaporthe oryzae)
Localisation: cytosol (a fully functional GFP-tagged PdeH is cytosolic but associates dynamically with the plasma membrane and vesicular compartments); the deletion mutant the GFP-PdeL localizes predominantly to the nucleus
Variants: generation of gene-deletion mutants of the high-affinity PdeH cAMP phosphodiesterase, phenotypes, overview; generation of gene-deletion mutants of the low-affinity PdeL cAMP phosphodiesterase, phenotypes, overview
Names used: cAMP phosphodiesterase; PdeH; PdeL

Weninger, S.; Van Craenenbroeck, K.; Cameron, R.T.; Vandeput, F.; Movsesian, M.A.; Baillie, G.S.; Lefebvre, R.A. Phosphodiesterase 4 interacts with the 5-HT4(b) receptor to regulate cAMP signaling (2014), Cell. Signal., 26, 2573-2582.
Organisms: Homo sapiens
Function: physiological function (constitutive signaling of the overexpressed HA-tagged 5-hydroxytryptamine4(b) receptor in HEK293 cells is regulated predominantly by cAMP-specific phosphodiesterase PDE4,with a secondary role for dual specific phosphodiesterase PDE3 that is unmasked in the presence of PDE4 inhibition. Overexpressed PDE4D3 and PDE3A1, and to a smaller extent PDE4D5 co-immunoprecipitate constitutively with the 5-hydroxytryptamine4(b) receptor. Phosphodiesterase activity measurements in immunoprecipitates of the 5-hydroxytryptamine4(b) receptor confirm the association of PDE4D3 with the receptor and provide evidence that the activity of this phophodiesterase may be increased upon receptor stimulation with 5-hydroxytryptamine)
Names used: PDE4D

Kelly, M.P.; Adamowicz, W.; Bove, S.; Hartman, A.J.; Mariga, A.; Pathak, G.; Reinhart, V.; Romegialli, A.; Kleiman, R.J. Select 3,5-cyclic nucleotide phosphodiesterases exhibit altered expression in the aged rodent brain (2014), Cell. Signal., 26, 383-397.
Organisms: Mus musculus, Rattus norvegicus
Expression: isoforms PDE1B, PDE1C, PDE2A, PDE4A, PDE4D, PDE5A, PDE7A, PDE8A, PDE8B, PDE10A, and PDE11A show an age-related increase or decrease in mRNA expression in at least 1 of the 4 brain regions examined (hippocampus, cortex, striatum, and cerebellum). mRNA expression of isoforms PDE1A, PDE3A, PDE3B, PDE4B, PDE7A, PDE7B, and PDE9A does not change with age [Mus musculus, Rattus norvegicus]
Source tissue: brain (isoforms PDE4A, PDE4D, PDE7A, PDE8A, PDE8B show an age-related increase or decrease in mRNA expression in at least 1 of the 4 brain regions examined (hippocampus, cortex, striatum, and cerebellum). mRNA expression of isoforms PDE7A, PDE7B does not change with age. Age-related increases in PDE11A4, PDE8A3, PDE8A4/5, and PDE1C1 protein expression are confirmed in hippocampus of old versus young rodents, as are age-related increases in PDE8A3 protein expression in the striatum) [Mus musculus, Rattus norvegicus]; corpus striatum (age-related increases in isoform PDE8A3 protein expression are confirmed in hippocampus of old versus young rodents) [Mus musculus, Rattus norvegicus]; hippocampus (age-related increases in isoforms PDE8A3, PDE8A4/5 and PDE1C1 protein expression are confirmed in hippocampus of old versus young rodents) [Mus musculus]; hippocampus (age-related increases in isoforms PDE8A3, PDE8A4/5 protein expression are confirmed in hippocampus of old versus young rodents. Relative to young rats, the hippocampi of old rats demonstrate strikingly decreased phosphorylation of GluR1, CaMKIIalpha, and CaMKIIbeta, decreased expression of the transmembrane AMPA regulatory proteins gamma2 (a.k.a. stargazin) and gamma8, and increased trimethylation of H3K27. Expression of isoforms of PDE8A4/5, PDE8A3 correlate with these functional endpoints in young but not old rats) [Rattus norvegicus]

Schwebs, D.J.; Nguyen, H.N.; Miller, J.A.; Hadwiger, J.A. Loss of cAMP-specific phosphodiesterase rescues spore development in G protein mutant in Dictyostelium (2014), Cell. Signal., 26, 409-418.
Organisms: Dictyostelium discoideum
Protein: regA (Q23917)
Function: physiological function (mutation in cAMP-specific phosphodiesterase RegA in cells lacking either G protein Galpha2 or Galpha4 subunits has no major effects on developmental morphology but enriches the distribution of the Galpha mutant cells to the prespore/prestalk border in chimeric aggregates. The loss of RegA function has no effect on Galpha4-mediated folate chemotaxis. The RegA gene disruption in cells lacking Galpha4 results in a substantial rescue and acceleration of spore production. This rescue in sporulation requires cell autonomous signaling. Intercellular signals from strains lacking RegA increase the expression of the prestalk gene ecmB and accelerate the vacuolization of stalk cells. Intercellular signaling from the strain lacking both Galpha4 and RegA do not induce ecmA gene expression indicating cell-type specificity in the promotion of prestalk cell development. RegA gene disruption in a Galpha4 overexpression strain does not result in precocious sporulation or stalk cell development)
Names used: RegA

Lee, J.; Komatsu, K.; Lee, B.C.; Lim, J.H.; Jono, H.; Xu, H.; Kai, H.; Zhang, Z.J.; Yan, C.; Li, J.D. Phosphodiesterase 4B mediates extracellular signal-regulated kinase-dependent up-regulation of mucin MUC5AC protein by Streptococcus pneumoniae by inhibiting cAMP-protein kinase A-dependent MKP-1 phosphatase pathway (2012), J. Biol. Chem., 287, 22799-22811.
Organisms: Homo sapiens
Function: physiological function (phosphodiesterase 4B mediates Streptococcus pneumoniae-induced mucin gene MUC5AC up-regulation by inhibiting the expression of a negative regulator MKP-1, which in turn leads to enhanced MAPK ERK activation and subsequent up-regulation of MUC5AC. PDE4B inhibits MKP-1 expression in a cAMP-PKA-dependent manner. PDE4-specific inhibitor rolipram inhibits Streptomyces pneumoniae-induced MUC5AC up-regulation both in vitro and in vivo. PDE4B plays a critical role in MUC5AC induction. Topical and post-infection administration of rolipram into the middle ear potently inhibits Streptomyces pneumoniae-induced MUC5AC up-regulation)
Source tissue: HMEEC cell (human middle ear epithelial cell); NHBE cell (human bronchial epithelial cell)
Application: medicine (phosphodiesterase 4B mediates Streptococcus pneumoniae-induced mucin gene MUC5AC up-regulation by inhibiting the expression of a negative regulator MKP-1, which in turn leads to enhanced MAPK ERK activation and subsequent up-regulation of MUC5AC. PDE4B inhibits MKP-1 expression in a cAMP-PKA-dependent manner. PDE4-specific inhibitor rolipram inhibits Streptomyces pneumoniae-induced MUC5AC up-regulation both in vitro and in vivo. PDE4B plays a critical role in MUC5AC induction. Topical and post-infection administration of rolipram into the middle ear potently inhibits Streptomyces pneumoniae-induced MUC5AC up-regulation)
Names used: PDE4B

Mika, D.; Richter, W.; Westenbroek, R.E.; Catterall, W.A.; Conti, M. PDE4B mediates local feedback regulation of beta1-adrenergic cAMP signaling in a sarcolemmal compartment of cardiac myocytes (2014), J. Cell Sci., 127, 1033-1042.
Organisms: Mus musculus
Function: physiological function (isoform PDE4B is involved in beta-adrenergic signaling in the heart. Genetic ablation of PDE4B disrupts beta-adrenergic signaling-induced cAMP transients at the sarcolemma but not in the bulk cytosol of cardiomyocytes. PDE4B regulates beta1-adrenergic signaling-, but not beta2-adrenergic signaling- or PGE2-induced responses. PDE4B shows selective effects on protein kinase A-mediated phosphorylation patterns. PDE4B limits the proein kinase A-mediated phosphorylation of key players in excitation-contraction coupling that reside in the sarcolemmal compartment, including L-type Ca2+ channels and ryanodine receptors, but not phosphorylation of distal cytosolic proteins. beta1-Adrenergic signaling- but not beta2-adrenergic signaling-ligation induced protein kinase A-dependent activation of PDE4B and interruption of this negative feedback with protein kinase A inhibitors increase sarcolemmal cAMP)
Source tissue: heart (neonatal cardiac myocyte)
Names used: PDE4B

Garcia, A.M.; Brea, J.; Morales-Garcia, J.A.; Perez, D.I.; Gonzalez, A.; Alonso-Gil, S.; Gracia-Rubio, I.; Ros-Simo, C.; Conde, S.; Cadavid, M.I.; Loza, M.I.; Perez-Castillo, A.; Valverde, O.; Martinez, A.; Gil, C. Modulation of cAMP-specific PDE without emetogenic activity: new sulfide-like PDE7 inhibitors (2014), J. Med. Chem., 57, 8590-8607.
Organisms: Homo sapiens
Protein: PDE4B (Q07343), PDE4D (Q08499), PDE7A (Q13946)
Inhibitors (-): 4-[(2-chloro-4-nitrophenyl)thio]-pyridine; N-[2-(5-chloro-2-nitrophenylthio)phenyl]acetamide (10% inhibition at 0.01 mM; 11% inhibition at 0.01 mM; lead compound for Parkinson's disease treatment)
IC50: 0.00018 mM for 4-[(2-chloro-4-nitrophenyl)thio]-pyridine (pH not specified in the publication, 30°C); 0.0021 mM for N-[2-(5-chloro-2-nitrophenylthio)phenyl]acetamide (pH not specified in the publication, 30°C); 0.0066 mM for 4-[(2-chloro-4-nitrophenyl)thio]-pyridine (pH not specified in the publication, 30°C); 0.0073 mM for 4-[(2-chloro-4-nitrophenyl)thio]-pyridine (pH not specified in the publication, 30°C)
Source tissue: neuroblastoma cell
Names used: PDE4B; PDE4D; PDE7A

Bergeron, A.; Aragon, J.P.; Guillemette, C.; Hebert, A.; Sullivan, R.; Blondin, P.; Richard, F.J. Characterization of cAMP-phosphodiesterase activity in bovine seminal plasma (2016), Andrology, 4, 1123-1130 .
Organisms: Bos taurus
Natural substrates and products: 3',5'-cAMP + H2O -> 5'-AMP
Inhibitors (-): 3-isobutyl-methylxanthine (inhibitor of all PDE isoforms except PDE8); Cilostamide (inhibitor of isoform PDE3); the major enzyme activity (isoform PDE8) is insensitive towards 3-isobutyl-methylxanthine; papaverine (inhibitor of isoform PDE10); rolipram (inhibitor of isoform PDE4)
Source tissue: epididymal fluid; epididymis; seminal plasma; seminal vesicle; spermatozoon; testis
Subunits: x * 60000, isoform PDE10 appears on SDS-PAGE as bands of 75000 and 60000 Da in size; x * 75000, isoform PDE10 appears on SDS-PAGE as bands of 75000 and 60000 Da in size
Purification: HiTrap-Q Sepharose column chromatography
Names used: cAMP-PDE; cAMP-phosphodiesterase; PDE10A (isoform); PDE3 (isoform); PDE4 (isoform); PDE8 (isoform)

Wahlang, B.; McClain, C.; Barve, S.; Gobejishvili, L. Role of cAMP and phosphodiesterase signaling in liver health and disease (2018), Cell. Signal., 49, 105-115 .
Organisms: Homo sapiens
Natural substrates and products: 3',5'-cAMP + H2O -> 5'-AMP
Inhibitors (-): ASP9831; Caffeine; pentoxifylline; resveratrol; roflumilast; theophylline
Function: physiological function (hepatic isoforms PDE4A, B and D play a causal role in the development of liver injury and fibrosis)
Source tissue: Hep-G2 cell; hepatocyte; liver
Names used: cAMPspecific PDE; PDE4 (isoform)

Cai, Y.; Nagel, D.J.; Zhou, Q.; Cygnar, K.D.; Zhao, H.; Li, F.; Pi, X.; Knight, P.A.; Yan, C. Role of cAMP-phosphodiesterase 1C signaling in regulating growth factor receptor stability, vascular smooth muscle cell growth, migration, and neointimal hyperplasia (2015), Circ. Res., 116, 1120-1132 .
Organisms: Homo sapiens, Mus musculus, Rattus norvegicus
Natural substrates and products: 3',5'-cAMP + H2O -> 5'-AMP [Mus musculus, Homo sapiens, Rattus norvegicus]
Inhibitors (-): IC86340 [Homo sapiens, Mus musculus, Rattus norvegicus]
Function: malfunction (in cultured smooth muscle cells, isoform PDE1C deficiency or PDE1 inhibition attenuates smooth muscle cell proliferation and migration) [Mus musculus, Homo sapiens, Rattus norvegicus]; metabolism (a transmembrane-adenylyl-cyclase-cAMP-protein kinase A cascade modulated by isoform PDE1C is critical in regulating platelet-derived growth factor -receptor-beta degradation) [Mus musculus, Homo sapiens, Rattus norvegicus]; physiological function (cAMP-phosphodiesterase 1C plays a role in regulating growth factor receptor stability, vascular smooth muscle cell growth, migration, and neointimal hyperplasia) [Mus musculus, Homo sapiens, Rattus norvegicus]
Expression: up-regulated (isoform PDE1C expression is highly induced in neointimal smooth muscle cells of human coronary arteries) [Homo sapiens]; up-regulated (isoform PDE1C expression is low in contractile smooth muscle cells but drastically elevated in synthetic smooth muscle cells in vitro and in various mouse vascular injury models in vivo) [Mus musculus]
Source tissue: aorta [Homo sapiens, Rattus norvegicus]; coronary artery [Homo sapiens, Rattus norvegicus]; saphenous vein [Homo sapiens, Rattus norvegicus]; smooth muscle cell [Mus musculus, Homo sapiens, Rattus norvegicus]
Names used: cAMP-phosphodiesterase 1C [Mus musculus, Homo sapiens, Rattus norvegicus]; PDE1C [Mus musculus, Homo sapiens, Rattus norvegicus]

Cao, B.; Wang, K.; Liao, J.M.; Zhou, X.; Liao, P.; Zeng, S.X.; He, M.; Chen, L.; He, Y.; Li, W.; Lu, H. Inactivation of oncogenic cAMP-specific phosphodiesterase 4D by miR-139-5p in response to p53 activation (2016), eLife, 5, e15978 .
Organisms: Homo sapiens
Protein: PDE4D (Q08499)
Natural substrates and products: 3',5'-cAMP + H2O -> 5'-AMP
Expression: down-regulated (p53 inactivates isoform PDE4D by inducing the expression of miR-139-5p which directly binds to the target sequence at 3'-UTR of PDE4D mRNA)
Source tissue: A-549 cell; colorectal cancer cell; H-1299 cell; H-460 cell; HCT-116 cell
Names used: cAMP-specific phosphodiesterase 4D; PDE4D; phosphodiesterase 4D

Guo, L.; Luo, L.; Ju, R.; Chen, C.; Zhu, L.; Li, J.; Yu, X.; Ye, C.; Zhang, D. Carboxyamidotriazole A novel inhibitor of both cAMP-phosphodiesterases and cGMP-phosphodiesterases (2015), Eur. J. Pharmacol., 746, 14-21 .
Organisms: Mus musculus, Rattus norvegicus
Natural substrates and products: 3',5'-cAMP + H2O -> 5'-AMP [Mus musculus, Rattus norvegicus]
Inhibitors (-): 3-isobutyl-1-methylxanthine [Mus musculus, Rattus norvegicus]; carboxyamidotriazole (non-selective inhibition) [Mus musculus, Rattus norvegicus]; rolipram [Mus musculus, Rattus norvegicus]
IC50: 0.0000131 mM for rolipram (enzyme from lung, at pH 8.0 and 30°C) [Mus musculus]; 0.0000149 mM for rolipram (enzyme from RAW264.7 cells, at pH 8.0 and 30°C) [Mus musculus]; 0.0000188 mM for rolipram (enzyme from Lewis lung carcinoma cells, at pH 8.0 and 30°C) [Mus musculus]; 0.0000943 mM for rolipram (enzyme from brain, at pH 8.0 and 30°C) [Rattus norvegicus]; 0.0000945 mM for rolipram (enzyme from peritoneal macrophage, at pH 8.0 and 30°C) [Mus musculus]; 0.00159 mM for carboxyamidotriazole (enzyme from peritoneal macrophage, at pH 8.0 and 30°C) [Mus musculus]; 0.00509 mM for carboxyamidotriazole (enzyme from lung, at pH 8.0 and 30°C) [Mus musculus]; 0.00562 mM for carboxyamidotriazole (enzyme from Lewis lung carcinoma cells, at pH 8.0 and 30°C) [Mus musculus]; 0.00789 mM for carboxyamidotriazole (enzyme from L1210 cells, at pH 8.0 and 30°C) [Mus musculus]; 0.0112 mM for carboxyamidotriazole (enzyme from brain, at pH 8.0 and 30°C) [Rattus norvegicus]; 0.0262 mM for carboxyamidotriazole (enzyme from RAW264.7 cells, at pH 8.0 and 30°C) [Mus musculus]
Source tissue: brain [Rattus norvegicus]; L-1210 cell [Mus musculus]; Lewis lung carcinoma cell [Mus musculus]; lung [Mus musculus]; lymphocytic leukemia cell [Mus musculus]; peritoneal macrophage [Mus musculus]; RAW-264.7 cell [Mus musculus]
Names used: adenosine 3',5'-cyclicmonophosphate-specific PDE [Mus musculus, Rattus norvegicus]; cAMP-PDE [Mus musculus, Rattus norvegicus]; cAMP-phosphodiesterase [Mus musculus, Rattus norvegicus]

Byrne, A.M.; Elliott, C.; Hoffmann, R.; Baillie, G.S. The activity of cAMP-phosphodiesterase 4D7 (PDE4D7) is regulated by protein kinase A-dependent phosphorylation within its unique N-terminus (2015), FEBS Lett., 589, 750-755 .
Organisms: Homo sapiens
Protein: PDE4D (Q08499)
Natural substrates and products: 3',5'-cAMP + H2O -> 5'-AMP
Function: physiological function (isoform PDE4D7 is important in prostate cancer progression and ischemic stroke)
Expression: up-regulated (isoform PDE4D7 doubles in activity after forskolin treatment)
Post-translational modification: phosphoprotein (the enzyme is phosphorylated and activated by protein kinase A within upstream conserved region 1 and inhibited by phosphorylation at serine 42 within the N-terminal region)
Variants: S42A (the mutant with 170% activity compared to the wild type enzyme is not phosphorylated at serine 42); S42D (the mutant with increased activity compared to the wild type enzyme is not phosphorylated at serine 42)
Cloning: expressed in Escherichia coli BL21 cells
Purification: glutathione Sepharose column chromatography, and Superdex 200 gel filtration
Names used: cAMP-phosphodiesterase 4D7; cyclic AMP phosphodiesterase type 4; PDE4D7